# Ornithine carbamoyltransferase, mitochondrial (gene (REFSEQ) ORNITHINE CARBAMOYLTRANSFERASE, UniProt P0CL21, HMDBP12467); also called Ornithine transcarbamylase, OTCase

Organism: Coccidioides immitis RS
EC: 2.1.3.3
Domains: OTCace (PF00185), OTCace_N (PF02729)

## Reactions
reaction R01398 (experimental data)

## Associated metabolites
Carbamoyl

## Pathways
Arginine biosynthesis (map00220); Biosynthesis of amino acids (map01230); Biosynthesis of secondary metabolites (map01110); L-arginine biosynthesis

## Gene Ontology
Biological process: arginine biosynthetic process
Cellular component: mitochondrial matrix
Molecular function: amino acid binding; ornithine carbamoyltransferase activity

## References
PMID 19717792, PMID 20516208